Curated chemical-gene interactions, Comparative Toxicogenomics Database
Organism: Canis lupus familiaris

Effects on cell and tissue processes:
- the compound inhibits the reaction [bisphenol A affects regulation of cytosolic calcium ion concentration], in Madin Darby Canine Kidney Cells (PMID 21770746)

Compound: 1-(2-(3-(4-methoxyphenyl)propoxy)-4-methoxyphenylethyl)-1H-imidazole (MeSH C063159)
